MNXR175968: RXN-11233.c

Reaction: (11Z)-eicosenoate + H2O = lesquerolate
Not balanced or not checked.
Compounds:
- (11Z)-eicosenoate (MNXM1107952; chebi:32426), C20H37O2, charge -1, SMILES CCCCCCCC/C=C\CCCCCCCCCC(=O)[O-]
- H2O (WATER; mnx:WATER), H2O, charge 0, SMILES [H]O[H]
- lesquerolate (MNXM741023; metacycM:CPD-12170), C20H37O3, charge -1, SMILES CCCCCC[C@@H](O)C/C=C\CCCCCCCCCC(=O)[O-]

The same reaction in each source database:
- ModelSEED rxn21506 (RXN-11233.c): H2O + Icosenoic acid = 2 H+ + lesquerolate
